Reaction: S-Adenosyl-L-methionine + 2-Oleoyl-1-stearoyl-sn-glycero-3-phosphoglycerol <-> S-Adenosyl-L-homocysteine + Unknown (SABIO-RK)

Escherichia coli: cyclopropane-fatty-acyl-phospholipid synthase (EC 2.1.1.79).
  S-Adenosyl-L-methionine + 2-Oleoyl-1-stearoyl-sn-glycero-3-phosphoglycerol => Unknown + S-Adenosyl-L-homocysteine; rate law Michaelis-Menten; recombinant; pH 7.5, 37 °C; Km(S-Adenosyl-L-methionine) 8.94e-05 ± 1.28e-05 M, concentration(2-Oleoyl-1-stearoyl-sn-glycero-3-phosphoglycerol) 0.015 M, concentration(S-Adenosyl-L-methionine) 1e-05 to 0.00125 M, kcat/Km(S-Adenosyl-L-methionine) 1363 ± 200 M^-1 s^-1, concentration(unknown compound) 5e-07 M, kcat 0.1218 ± 0.004167 s^-1
  S-Adenosyl-L-methionine + 2-Oleoyl-1-stearoyl-sn-glycero-3-phosphoglycerol => Unknown + S-Adenosyl-L-homocysteine; rate law Michaelis-Menten; recombinant; pH 7.5, 37 °C; concentration(S-Adenosyl-L-methionine) 5e-06 to 0.0005 M, kcat/Km(S-Adenosyl-L-methionine) 3700 ± 666.7 M^-1 s^-1, kcat 0.1967 ± 0.01 s^-1, concentration(2-Oleoyl-1-stearoyl-sn-glycero-3-phosphoglycerol) 0.015 M, Km(S-Adenosyl-L-methionine) 5.31e-05 ± 9.3e-06 M, concentration(unknown compound) 8e-07 M
Escherichia coli: cyclopropane-fatty-acyl-phospholipid synthase (EC 2.1.1.79), cfa (P0A9H8), cfa (P0A9H7). Source: Isotope and elemental effects indicate a rate-limiting methyl transfer as the initial step in the reaction catalyzed by Escherichia coli cyclopropane fatty acid synthase (PMID 15491158).
  2-Oleoyl-1-stearoyl-sn-glycero-3-phosphoglycerol + S-Adenosyl-L-methionine => S-Adenosyl-L-homocysteine + Unknown; rate law Michaelis-Menten; recombinant; pH 7.5, 37 °C; concentration(S-Adenosyl-L-methionine) 5e-06 to 0.0005 M, kcat/Km(S-Adenosyl-L-methionine) 4167 ± 666.7 M^-1 s^-1, kcat 0.2267 ± 0.008333 s^-1, concentration(2-Oleoyl-1-stearoyl-sn-glycero-3-phosphoglycerol) 0.015 M, Km(S-Adenosyl-L-methionine) 5.44e-05 ± 8.4e-06 M, concentration(unknown compound) 8e-07 M